# TUBA3D
Organism: Homo sapiens
Identifier: P0DPH8
Protein name: Tubulin alpha-3D chain

Regulation collected from pathway and interaction resources:
- ATAT1 (Alpha-tubulin N-acetyltransferase 1) activates TUBA3D [SIGNOR; PMID 29703898]
- ELP1+ELP2+ELP3+ELP4+ELP5+ELP6 complex activates TUBA3D [SIGNOR; PMID 19185337]
- Small molecules without a cited paper, each acts on TUBA3D: 13342, 36314, 5311, 5311497, 5978 [CancerDrugsDB]
- Acetylation at Lys40 by ATAT1 [SIGNOR; PMID 29703898]

Intercellular roles and location: intracellular